Pentose phosphate pathway in Thermobifida fusca (strain YX)

Class: Carbohydrate degradation

Sub-pathway: D-glyceraldehyde 3-phosphate and beta-D-fructose 6-phosphate from D-ribose 5-phosphate and D-xylulose 5-phosphate (non-oxidative stage)
Step 2 of 3: Transaldolase, gene tal (Tfu_2003), UniProt Q47ND3, EC 2.2.1.2
  D-sedoheptulose 7-phosphate + D-glyceraldehyde 3-phosphate = D-erythrose 4-phosphate + beta-D-fructose 6-phosphate [RHEA:17053]
  Location: Cytoplasm
  Function: Transaldolase involved in the non-oxidative phase in the pentose phosphate pathway. Catalyzes the reversible conversion of sedoheptulose-7-phosphate and D-glyceraldehyde 3-phosphate into erythrose-4-phosphate and beta-D-fructose 6-phosphate. Transaldolase is important for the balance of metabolites in the pentose-phosphate pathway.
  Evidence for the pathway: by sequence model
